EC 3.13.2.1: adenosylhomocysteinase (BRENDA) (part 3 of 5)

Beluzic, R.; Cuk, M.; Pavkov, T.; Baric, I.; Vugrek, O. S-Adenosylhomocysteine hydrolase (AdoHcyase) deficiency: enzymatic capabilities of human AdoHcyase are highly effected by changes to codon 89 and its surrounding residues (2008), Biochem. Biophys. Res. Commun., 368, 30-36.
Organisms: Homo sapiens
Substrates and products: DL-homocysteine + adenosine <=> S-adenosyl-DL-homocysteine + H2O; S-adenosyl-DL-homocysteine + H2O <=> DL-homocysteine + adenosine
Cofactors: NAD+ (wild-type, about 81% of cofactor bound as NAD+, mutant A89V, about 70.5% of cofactor bound as NAD+); NADH (wild-type, about 81% of cofactor bound as NAD+, mutant A89V, about 70.5% of cofactor bound as NAD+)
KM: 0.0144 mM for S-adenosyl-DL-homocysteine (mutant T84S); 0.0146 mM for S-adenosyl-DL-homocysteine (mutant A89V); 0.0151 mM for S-adenosyl-DL-homocysteine (wild-type); 0.017 mM for S-adenosyl-DL-homocysteine (mutant A89V/T84S)
Specific activity: 0.17 µmol/min/mg (mutant A89V, hydrolysis of S-adenosyl-DL-homocysteine); 0.4 µmol/min/mg (mutant A89V, synthesis of S-adenosyl-DL-homocysteine); 0.59 µmol/min/mg (mutant A89V/T84S, hydrolysis of S-adenosyl-DL-homocysteine); 0.74 µmol/min/mg (mutant T84S, hydrolysis of S-adenosyl-DL-homocysteine); 0.748 µmol/min/mg (wild-type, hydrolysis of S-adenosyl-DL-homocysteine); 1.23 µmol/min/mg (wild-type, synthesis of S-adenosyl-DL-homocysteine)
Variants: A89V (more than 70% decrease in enzyme activity and decrease in unfolding temperature by 5.5°C. Subunits assemble similarly to wild-type, but electrophoretic mobility is faster than wild-type); A89V/T84S (restores most of the catalytic activity of mutant A89V due to loss of sterical incompatibility of V89 and T84); T84L (inactivation); T84Q (inactivation); T84S (activity similar to wild-type)
Molecular weight: 260000 Da (gel filtration, wild-type)
Storage: -20°C, wild-type enzyme is robust and retains activity for at least one year with several freeze-thaw cycles. Mutant A89V, stable for about 1 month; 4°C, mutant A89V, half-life of 1-2 weeks
Cloning: expression in Escherichia coli

Li, Q.S.; Cai, S.; Borchardt, R.T.; Fang, J.; Kuczera, K.; Middaugh, C.R.; Schowen, R.L. Comparative kinetics of cofactor association and dissociation for the human and trypanosomal S-adenosylhomocysteine hydrolases. 1. Basic features of the association and dissociation processes (2007), Biochemistry, 46, 5798-5809.
Organisms: Homo sapiens, Trypanosoma cruzi
Cofactors: NAD+ (enzyme exhibits two classes of active sites, one binding NAD+ weakly and generating full activity very rapidly, the other binding the cofactor more strongly but generating activity only slowly. Final affinity of enzyme for NAD+ is about micromolar. Slow binding exhibits saturation kinetics with a rate constant of 0.006 per s. Dissociation of NAD+ from all binding sites is a single first-order reaction. The cofactor always dissociates more rapidly from Trypanosoma cruzi enzyme than from human enzyme, and binds more rapidly to human than to trypanosomal enzyme) [Trypanosoma cruzi]; NAD+ (enzyme exhibits two classes of active sites, one binding NAD+ weakly and generating full activity very rapidly, the other binding the cofactor more strongly but generating activity only slowly. Slow binding exhibits saturation kinetics with a rate constant of 0.06 per s. Dissociation of NAD+ from all binding sites is a single first-order reaction. The cofactor always dissociates more rapidly from Trypanosoma cruzi enzyme than from human enzyme, and binds more rapidly to human than to trypanosomal enzyme) [Homo sapiens]
Inhibitors (-): beta-thionicotinamide adenine dinucleotide (binding affinity 40 nM, 30% loss of activity after 12 h) [Homo sapiens]; beta-thionicotinamide adenine dinucleotide (binding affinity 0.0006-0.015 mM, 60% loss of activity after 30 min) [Trypanosoma cruzi]; beta-thionicotinamide adenine dinucleotide, reduced form (binding affinity 40 nM, 30% loss of activity after 12 h) [Homo sapiens]; beta-thionicotinamide adenine dinucleotide, reduced form (binding affinity 0.0006-0.015 mM, 100% loss of activity after 30 min) [Trypanosoma cruzi]
Application: medicine (the cofactor NAD+ always dissociates more rapidly from Trypanosoma cruzi enzyme than from human enzyme, and binds more rapidly to human than to trypanosomal enzyme) [Homo sapiens, Trypanosoma cruzi]

Porcelli, M.; Cacciapuoti, G.; Fusco, S.; Iacomino, G.; Gambacorta, A.; De Rosa, M.; Zappia, V. S-Adenosylhomocysteine hydrolase from the thermophilic archaeon Sulfolobus solfataricus: purification, physico-chemical and immunological properties. (1993), Biochim. Biophys. Acta, 1164, 179-188.
Organisms: Saccharolobus solfataricus
Substrates and products: L-homocysteine + adenosine <=> S-adenosyl-L-homocysteine + H2O
Cofactors: NAD+ (the enzyme contains four molecules of tightly-bound NAD+ per tetramer of which about 40% is in the reduced form)
KM: 15 mM for S-adenosyl-L-homocysteine; 150 mM for L-homocysteine
Specific activity: 0.161 µmol/min/mg
Subunits: tetramer (4 * 47000, SDS-PAGE)
Molecular weight: 47000 Da (4 * 47000, SDS-PAGE); 190000 Da (gel filtration)
pH optimum: 7.5
Temperature optimum: 75 °C
Temperature range: 55-90 °C (about 50% of maximal activity 55°C and at 90°C)
pI: 5.3
Thermal stability: 25 °C (60 min, 20% loss of activity); 50 °C (16 h, stable); 70 °C (16 h, 40% loss of activity); 75 °C (60 min, almost complete loss of activity); 90 °C (2 h, 80% loss of activity); 95 °C (melting temperature)
Storage: -20°C, 20 mM Tris-HC1, pH 8, containing 1 mM EDTA, stable for at least 2 months; 4°C, the enzyme is spontaneously inactivated in one month, in the presence of 10% glycerol the stability of the enzyme increases up to 80%
Organic solvents: Ethanol (50%, 48 h at room temperature, no loss of activity); guanidine-HCl (6 M, 48 h at room temperature, no loss of activity); Methanol (50%, 48 h at room temperature, no loss of activity); SDS (0.075%, 48 h at room temperature, no loss of activity)

Cai, S.; Li, Q.S.; Borchardt, R.T.; Kuczera, K.; Schowen, R.L. The antiviral drug ribavirin is a selective inhibitor of S-adenosyl-L-homocysteine hydrolase from Trypanosoma cruzi (2007), Bioorg. Med. Chem., 15, 7281-7287.
Organisms: Homo sapiens, Trypanosoma cruzi
Inhibitors (-): ribavirin (binds to adenosine-binding site of enzyme and reduces the NAD+ cofactor to NADH. Selective for trypanosomal enzyme over human enzyme, as the slow inactivation step is 5fold faster with the trypanosomal enzyme) [Homo sapiens, Trypanosoma cruzi]
Ki: 0.194 mM for ribavirin (pH 7.2, 22°C) [Trypanosoma cruzi]; 0.266 mM for ribavirin (pH 7.2, 22°C) [Homo sapiens]
Cloning: expression in Escherichia coli [Homo sapiens, Trypanosoma cruzi]

Lozada-Ramirez, J.D.; Martinez-Martinez, I.; Garcia-Carmona, F.; Sanchez-Ferrer, A. Cloning, overexpression, purification, and characterization of S-adenosylhomocysteine hydrolase from Corynebacterium efficiens YS-314 (2008), Biotechnol. Prog., 24, 120-127.
Organisms: Corynebacterium efficiens, Corynebacterium efficiens YS-314
Protein: ahcY (Q8FRJ4) [Corynebacterium efficiens, Corynebacterium efficiens YS-314]
Substrates and products: DL-homocysteine + adenosine <=> S-adenosyl-DL-homocysteine + H2O [Corynebacterium efficiens, Corynebacterium efficiens YS-314]; S-adenosyl-DL-homocysteine + H2O <=> DL-homocysteine + adenosine [Corynebacterium efficiens, Corynebacterium efficiens YS-314]
KM: 0.0014 mM for S-adenosyl-DL-homocysteine (37°C) [Corynebacterium efficiens]; 0.01 mM for adenosine (37°C) [Corynebacterium efficiens]; 0.045 mM for DL-homocysteine (37°C) [Corynebacterium efficiens]
Specific activity: 0.352 µmol/min/mg (37°C) [Corynebacterium efficiens]
Subunits: tetramer (4 * 52776, calculated) [Corynebacterium efficiens]
Molecular weight: 52776 Da (4 * 52776, calculated) [Corynebacterium efficiens]; 210000 Da (gel filtration) [Corynebacterium efficiens]
Temperature optimum: 40 °C [Corynebacterium efficiens]
Thermal stability: 50 °C (10 min, almost complete loss of activity) [Corynebacterium efficiens]
Cloning: expression in Escherichia coli, fusion protein [Corynebacterium efficiens]
Names used: SAHase [Corynebacterium efficiens]

Shu, S.; Mahadeo, D.C.; Liu, X.; Liu, W.; Parent, C.A.; Korn, E.D. S-adenosylhomocysteine hydrolase is localized at the front of chemotaxing cells, suggesting a role for transmethylation during migration (2006), Proc. Natl. Acad. Sci. USA, 103, 19788-19793.
Organisms: Dictyostelium discoideum, Homo sapiens
Natural substrates and products: enzyme redistributes in response to chemotactic signals [Homo sapiens, Dictyostelium discoideum]
Inhibitors (-): tubercidin (inhibition of enzyme as well as of chemotaxis and chemotaxis-dependent cell streaming) [Dictyostelium discoideum]; tubercidin (inhibition of enzyme as well as of chemotaxis, at concentrations that have little effect on cell viability) [Homo sapiens]
Localisation: cytoplasm (diffuse in nonmotile amoebae. Concentration with F-actin in pseudopods at the front of motile, chemotaxing cells, but not present in filopodia or at the very leading edge) [Homo sapiens, Dictyostelium discoideum]
Source tissue: neutrophil [Homo sapiens]

Wang, Y.; Zhao, B.; Zhang, S.; Qu, X. Characterization, expression and localization of S-adenosylhomocysteine hydrolase from amphioxus Branchiostoma belcheri tsingtaunese (2008), Biosci. Rep., 28, 135-144.
Organisms: Branchiostoma belcheri tsingtauense
Protein: Q6WN55
Substrates and products: S-adenosyl-L-homocysteine + H2O -> adenosine + L-homocysteine
Cofactors: NAD+
KM: 0.0034 mM for adenosine; 0.0161 mM for S-adenosyl-L-homocysteine; 0.085 mM for L-homocysteine
Source tissue: gill; hepatic cecum; ovary; spermary
Subunits: x * 47800, calculated from cDNA
Molecular weight: 47800 Da (by Western blot analysis)
Cloning: expressed in Escherichia coli
Names used: amphiSAHH; S-adenosylhomocysteine hydrolase

Hermes, M.; Osswald, H.; Riehle, R.; Piesch, C.; Kloor, D. S-Adenosylhomocysteine hydrolase overexpression in HEK-293 cells: effect on intracellular adenosine levels, cell viability, and DNA methylation (2008), Cell. Physiol. Biochem., 22, 223-236.
Organisms: Homo sapiens
Natural substrates and products: S-adenosyl-L-homocysteine + H2O -> L-homocysteine + adenosine
Variants: HEK-293 cell lines stably overexpressing AdoHcyase are generated. 2-5fold overexpression of AdoHcyase is well tolerated by the cell, while greatly enhanced AdoHcyase activity results in adenosine-induced apoptosis. The fact that enhanced AdoHcyase activity does not increase transmethylation activity suggests that AdoHcyase activity under physiological conditions is not rate limiting for efficient transmethylation
pH optimum: 7 (assay at)
Temperature optimum: assay at room temperature
Application: molecular biology (AdoHcyase overexpression results in elevated adenosine levels and decreased cell viability. Furthermore, AdoHcyase overexpressing cells show different features typical for apoptosis (cell detachment, caspase-like activity, DNA fragmentation), suggesting that cell death is due to apoptosis)
Names used: AdoHcyase; S-adenosylhomocysteine hydrolase

Matthews, R.P.; Lorent, K.; Manoral-Mobias, R.; Huang, Y.; Gong, W.; Murray, I.V.; Blair, I.A.; Pack, M. TNFalpha-dependent hepatic steatosis and liver degeneration caused by mutation of zebrafish S-adenosylhomocysteine hydrolase (2009), Development, 136, 865-875.
Organisms: Danio rerio
Protein: ahcy (Q803T5)
Source tissue: larva
Variants: M291T (positional cloning identifies a causative mutation in the gene encoding Ahcy (missense mutation in exon 8, mutation resides in the NAD-binding domain), leading to hepatic steatosis and liver degeneration. Reduced Ahcy activity in mutants leads to elevated levels of S-adenosylhomocysteine (SAH) and of its metabolic precursor S-adenosylmethionine. Elevated SAH in mutant larvae is associated with mitochondrial defects and increased expression of tnfa and pparg, an ortholog of the mammalian lipogenic gene. Antisense knockdown of tnfa rescues hepatic steatosis and liver degeneration in mutant larvae)
Application: medicine (AHCY polymorphisms and AHCY inhibitors, which are promising in treating autoimmunity and other disorders, may be a risk factor for steatosis, particularly in patients with diabetes, obesity and liver disorders such as hepatitis C infection)
Names used: AHCY; S-adenosylhomocysteine hydrolase

Hsu, J.F.; Chuang, W.J.; Shiesh, S.C.; Lin, Y.S.; Liu, C.C.; Wang, C.C.; Fu, T.F.; Tsai, J.H.; Tsai, W.L.; Huang, Y.J.; Hsieh, Y.H.; Wu, J.J.; Lin, M.T.; Huang, W. Streptococcal pyrogenic exotoxin B cleaves human S-adenosylhomocysteine hydrolase and induces hypermethioninemia (2008), J. Infect. Dis., 198, 367-374.
Organisms: Homo sapiens
Natural substrates and products: using a yeast two-hybrid system it shown that AdoHcyase directly interacts with Streptococcal pyrogenic exotoxin B protease. Furthermore, it is shown that AdoHcyase gets cleaved and inactivated by Streptococcal pyrogenic exotoxin B protease, inducing hypermethioninemia
Substrates and products: S-adenosyl-L-homocysteine + H2O -> adenosine + L-homocysteine
Cofactors: NAD+
Source tissue: fibroblast cell line (human kidney fibroblast cell line 293T cells: AdoHcyase protein levels and enzymatic activities are significantly higher in human cells infected with the Streptococcus pyogenes SW510 speB mutant strain than in cells infected with the NZ131 wild-type strain)
pH optimum: 7.4 (assay at)
Temperature optimum: 37 °C (assay at)
Cloning: expressed in Escherichia coli
Purification: using Ni-NTA chromatography and gel filtration
Application: molecular biology (Streptococcal pyrogenic exotoxin B cleaves human S-adenosylhomocysteine hydrolase and induces hypermethioninemia)
Names used: AdoHcyase; S-adenosylhomocysteine hydrolase

Li, C.H.; Yu, N.; Jiang, S.M.; Shangguan, X.X.; Wang, L.J.; Chen, X.Y. Down-regulation of S-adenosyl-L: -homocysteine hydrolase reveals a role of cytokinin in promoting transmethylation reactions (2008), Planta, 228, 125-136.
Organisms: Arabidopsis thaliana
Substrates and products: S-adenosyl-L-homocysteine + H2O -> L-homocysteine + adenosine
Inhibitors (-): adenine; adenosine
Source tissue: cotyledon; flower; hypocotyl; leaf; AtSAHH1 has a much higher expression level than AtSAHH2; root
Variants: a T-DNA insertion mutant of AtSAHH1 and the RNAi plants (dsAtSAHH2) accumulate a higher level of cytokinins, exhibited phenotypic changes similar to those of cytokinin-overproducers, and their global DNA methylation status is reduced. Cytokinins positively regulate the transmethylation pathway genes, including AtSAHH1, adenosine kinase1, and this regulation involves the cytokinin activity. Expression of three cytosine DNA methyltransferase genes examined is inducible by cytokinin treatment. Changing of endogenous cytokinin levels by transgene expression results in alterations of DNA methylation status in the sahh1-1 background, suggesting that cytokinins promote DNA methylation
pH optimum: 7.2 (assay at)
Temperature optimum: 37 °C (assay at)
Cloning: expressed in Escherichia coli as a His-tagged fusion protein
Purification: using Ni-NTA chromatography
Names used: AtSAHH1; AtSAHH2; S-adenosyl-L-homocysteine hydrolase

Reddy, M.C.; Kuppan, G.; Shetty, N.D.; Owen, J.L.; Ioerger, T.R.; Sacchettini, J.C. Crystal structures of Mycobacterium tuberculosis S-adenosyl-L-homocysteine hydrolase in ternary complex with substrate and inhibitors (2008), Protein Sci., 17, 2134-2144.
Organisms: Mycobacterium tuberculosis, Mycobacterium tuberculosis H37Rv
Protein: ahcY (P9WGV3) [Mycobacterium tuberculosis, Mycobacterium tuberculosis H37Rv]
Inhibitors (-): 2-fluoroadenosine [Mycobacterium tuberculosis]; 3'-keto aristeromycin [Mycobacterium tuberculosis]; 3-deazaadenosine [Mycobacterium tuberculosis]
Subunits: homotetramer (crystal structure) [Mycobacterium tuberculosis]
Crystal structure: crystal structure of SAHH in complex with adenosine (ADO) and nicotinamide adenine dinucleotide and with three inhibitors is shown: 3'-keto aristeromycin, 2-fluoroadenosine, and 3-deazaadenosine. The 3'-keto aristeromycin complex is the first reported structure of SAHH complexed with this inhibitor, and confirms the oxidation of the 3'-hydroxyl to a planar keto group, consistent with its prediction as a mechanism-based inhibitor. The 2.0 A resolution structure of the complex of SAHH cocrystallized with S-adenosylhomocysteine is reported. Binding of homocysteine forces a rotation of His363 around the backbone to flip out of contact with the 5 hydroxyl of the adenosine and opens access to a nearby channel that leads to the surface. This complex suggests that His363 acts as a switch that opens up to permit binding of substrate, then closes down after release of the cleaved homocysteine [Mycobacterium tuberculosis]
Cloning: expressed in Escherichia coli as a His-tagged fusion protein [Mycobacterium tuberculosis]
Purification: using Ni-NTA chromatography [Mycobacterium tuberculosis]
Names used: S-adenosyl-L-homocysteine hydrolase [Mycobacterium tuberculosis]; SAHH [Mycobacterium tuberculosis]

Bera, S.; Wallimann, T.; Ray, S.; Ray, M. Enzymes of creatine biosynthesis, arginine and methionine metabolism in normal and malignant cells (2008), FEBS J., 275, 5899-5909.
Organisms: Mus musculus
Expression: up-regulated (high expression in tumor cells)
Source tissue: blood; Ehrlich ascites carcinoma cell; kidney; sarcoma cell (S180 cells); skeletal muscle
Names used: S-adenosyl homocysteine hydrolase; SAH hydrolase

Kloor, D.; Hermes, M.; Kirschler, J.; Mueller, M.; Hagen, N.; Kalbacher, H.; Stevanovic, S.; Osswald, H. Determinants for the cAMP-binding site at the S-adenosylhomocysteine-hydrolase (2009), Naunyn Schmiedebergs Arch. Pharmacol., 380, 215-222.
Organisms: Bos taurus
Activators (+): cAMP (cAMP at 0.010 mM enhances the hydrolytic activity of native AdoHcy-hydrolase by 35%, whereas the activity of the enzyme in its NAD+ form is not stimulated by cAMP. The cAMP-binding site at the AdoHcy-hydrolase is independent of the NAD+/NADH ratio of the enzyme and is identical with the high affinity-binding site of adenosine. cAMP does not interact with the catalytic site of AdoHcyhydrolase and does not act as an allosteric effector)
Inhibitors (-): not inhibitory: azido-cAMP
Source tissue: kidney

Li, Q.; Cai, S.; Fang, J.; Borchardt, R.; Kuczera, K.; Middaugh, C.; Schowen, R. Evaluation of NAD(H) analogues as selective inhibitors for Trypanosoma cruzi S-adenosylhomocysteine hydrolase (2009), Nucleosides Nucleotides Nucleic Acids, 28, 473-484.
Organisms: Homo sapiens, Trypanosoma cruzi
Inhibitors (-): 3-acetylpyridine adenine dinucleotide (0.02 mM, 94% residual activity in presence of 0.05 mM NAD, pH 7.4) [Trypanosoma cruzi]; 3-pyridinaldehyde adenine dinucleotide (0.02 mM, 77% residual activity in presence of 0.05 mM NAD, pH 7.4) [Trypanosoma cruzi]; less than 4% inhibition at 0.02 mM, in presence of 0.05 mM NAD, pH 7.4: thionicotinamide adenine dinucleotide, 3-pyridinaldehyde adenine dinucleotide, 3-acetylpyridine adenine dinucleotide, nicotinic acid adenine dinucleotide, nicotinamide hypoxanthine dinucleotide, nicotinamide guanine dinucleotide, nicotinamide 1,N6-ethenoadenine dinucleotide, reduced thionicotinamide adenine dinucleotide, reduced 3-pyridinaldehyde adenine dinucleotide, reduced 3-acetylpyridine adenine dinucleotide, reduced nicotinamide hypoxanthine dinucleotide [Homo sapiens]; nicotinamide 1,N6-ethenoadenine dinucleotide (0.02 mM, 95% residual activity in presence of 0.05 mM NAD, pH 7.4) [Trypanosoma cruzi]; nicotinamide guanine dinucleotide (0.02 mM, 96% residual activity in presence of 0.05 mM NAD, pH 7.4) [Trypanosoma cruzi]; nicotinamide hypoxanthine dinucleotide (0.02 mM, 96% residual activity in presence of 0.05 mM NAD, pH 7.4) [Trypanosoma cruzi]; nicotinic acid adenine dinucleotide (0.02 mM, 96% residual activity in presence of 0.05 mM NAD, pH 7.4) [Trypanosoma cruzi]; reduced 3-acetylpyridine adenine dinucleotide (0.02 mM, 52% residual activity in presence of 0.05 mM NAD, pH 7.4) [Trypanosoma cruzi]; reduced 3-pyridinaldehyde adenine dinucleotide (0.02 mM, 9% residual activity in presence of 0.05 mM NAD, pH 7.4) [Trypanosoma cruzi]; reduced nicotinamide hypoxanthine dinucleotide (0.02 mM, 98% residual activity in presence of 0.05 mM NAD, pH 7.4) [Trypanosoma cruzi]; reduced thionicotinamide adenine dinucleotide (0.02 mM, 8% residual activity in presence of 0.05 mM NAD, pH 7.4) [Trypanosoma cruzi]; Thionicotinamide adenine dinucleotide (0.02 mM, 74% residual activity in presence of 0.05 mM NAD, pH 7.4) [Trypanosoma cruzi]

Krill, A.M.; Kirst, M.; Kochian, L.V.; Buckler, E.S.; Hoekenga, O.A. Association and linkage analysis of aluminum tolerance genes in maize (2010), PLoS ONE, 5, e9958.
Organisms: Zea mays
Application: agriculture (high priority genes for follow-up biochemical and physiological studies on the mechanisms of Al tolerance in maize are AltSB like ZmASL, aluminum-activated malate transporter ALMT2, S-adenosyl-L-homocysteinase SAHH, and malic enzyme ME)

Cai, S.; Fang, J.; Li, Q.S.; Borchardt, R.T.; Kuczera, K.; Middaugh, C.R.; Schowen, R.L. Comparative kinetics of cofactor association and dissociation for the human and trypanosomal S-adenosylhomocysteine hydrolases. 3. Role of lysyl and tyrosyl residues of the C-terminal extension (2010), Biochemistry, 49, 8434-8441.
Organisms: Homo sapiens, Trypanosoma cruzi
Protein: AHCY (P23526) [Homo sapiens]
Cofactors: NAD+ (comparison of human and trypanosomal cofactor NAD+/NADH binding site. Among the 38 residues in this region, only four are different between the two enzymes. The four non-identical residues make no major contribution to differential cofactor binding between human SAHH and trypanosomal SAHH. Four pairs of identical residues are shown by free energy simulations to differentiate cofactor binding between both enzymes. Calculation of association kinetics of NAD+ with human and trypanosomal enzyme) [Trypanosoma cruzi]; NAD+ (comparison of human and trypanosomal cofactor NAD+/NADH binding site. Among the 38 residues in this region, only four are different between the two enzymes. The four non-identical residues make no major contribution to differential cofactor binding between human SAHH and trypanosomal SAHH. Four pairs of identical residues are shown by free energy simulations to differentiate cofactor binding between both enzymes. Calculation of association kinetics of NAD+ with human and trypanosomal enzyme. Y430 in the C-terminal extension of human SAHH may slightly influence binding of NAD+ and NADH to apo-SAHH) [Homo sapiens]
Variants: K431A (mutant loses its cofactor binding affinity but retains the wild type's tetrameric structure) [Trypanosoma cruzi]; comparison of human and trypanosomal cofactor NAD+/NADH binding site. Among the 38 residues in this region, only four are different between the two enzymes. The four non-identical residues make no major contribution to differential cofactor binding between human SAHH and trypanosomal SAHH. Four pairs of identical residues are shown by free energy simulations to differentiate cofactor binding between both enzymes [Trypanosoma cruzi, Homo sapiens]; Y430A (mutation alters the NAD+ association and dissociation kinetics, increasing the cofactor equilibrium dissociation constant from approximately 10 nM to about 800 nM) [Homo sapiens]; Y435A (mutation alters the NAD+ association and dissociation kinetics, Y435A increases the cofactor equilibrium dissociation constant from approximately 100 nM to about 1 mM) [Trypanosoma cruzi]
Cloning: expression in Escherichia coli [Trypanosoma cruzi, Homo sapiens]

Yang, Y.; Yin, J.; Guo, D.; Lang, X.; Wang, X. Immunization of mice with recombinant S-adenosyl-L-homocysteine hydrolase protein confers protection against Brucella melitensis infection (2011), FEMS Immunol. Med. Microbiol., 61, 159-167.
Organisms: Brucella melitensis, Brucella melitensis 16M
Cloning: expression in Escherichia coli [Brucella melitensis]
Application: medicine (identification of 27 immunogenic proteins from the two-dimensional electrophoresis immunoblot profiles by liquid chromatography tandem MS and expression of the gene encoding one immunodominant protein of interest, S-adenosyl-L-homocysteine hydrolase in Escherichia coli. The recombinant protein induces a strong antibody response in BALB/c mice, and the polyclonal antibody recognizes a band of approximately 52 kDa in the immunoblots of soluble protein extracts from five Brucella strains. The recombinant protein significantly stimulates the production of interferon-gamma and interleukin-2, and induces a high level of protection against Brucella melitensis 16M challenge at 4 weeks postchallenge) [Brucella melitensis]
Names used: AdoHcyase [Brucella melitensis]

Brzezinski, K.; Dauter, Z.; Jaskolski, M. High-resolution structures of complexes of plant S-adenosyl-L-homocysteine hydrolase (Lupinus luteus) (2012), Acta Crystallogr. Sect. D, 68, 218-231.
Organisms: Lupinus luteus
Protein: yellow lupin
Natural substrates and products: S-adenosyl-L-homocysteine + H2O <=> L-homocysteine + adenosine
Subunits: homodimer (2 * 55000, SDS-PAGE)
Molecular weight: 55000 Da (2 * 55000, SDS-PAGE); 110000 Da (gel filtration)
Crystal structure: using 20% (w/v) PEG 4000, 10% (v/v) 2-propanol, 0.1 M Tris-HCl pH 8.0
Names used: AHCY; S-adenosyl-L-homocysteine hydrolase; SAHase

He, M.; Zheng, Y.; Huang, C.H.; Qian, G.; Xiao, X.; Ko, T.P.; Shao, W.; Guo, R.T. Crystallization and preliminary X-ray diffraction analysis of the S-adenosylhomocysteine hydrolase (SAHH) from Thermotoga maritima (2014), Acta Crystallogr. Sect. F, 70, 1563-1565.
Organisms: Thermotoga maritima, Thermotoga maritima MSB8 / DSM 3109 / ATCC 43589
Protein: ahcY (O51933) [Thermotoga maritima, Thermotoga maritima MSB8 / DSM 3109 / ATCC 43589]
Natural substrates and products: S-adenosyl-L-homocysteine + H2O <=> L-homocysteine + adenosine [Thermotoga maritima, Thermotoga maritima MSB8 / DSM 3109 / ATCC 43589]
Subunits: homotetramer (x-ray crystallography) [Thermotoga maritima]
pH optimum: 6.5 [Thermotoga maritima]
Temperature optimum: 75 °C [Thermotoga maritima]
Thermal stability: 75 °C (the enzyme exhibits extreme thermostability and retains 95% enzyme activity after incubation at 75°C for 2 h) [Thermotoga maritima]
Crystal structure: sitting drop vapor diffusion method, using 0.3 M calcium acetate hydrate, 0.1 M sodium cacodylate trihydrate pH 6.5, and 8% (w/v) polyethylene glycol 8000 [Thermotoga maritima]
Cloning: expressed in Escherichia coli BL21-CodonPlus (DE3)-RIL cells [Thermotoga maritima]
Purification: nickel-affinity column chromatography [Thermotoga maritima]
Names used: S-adenosyl-L-homocysteine hydrolase [Thermotoga maritima]; SAHH [Thermotoga maritima]

Lozada-Ramirez, J.D.; Sanchez-Ferrer, A.; Garcia-Carmona, F. Recombinant S-adenosylhomocysteine hydrolase from Thermotoga maritima: cloning, overexpression, characterization, and thermal purification studies (2013), Appl. Biochem. Biotechnol., 170, 639-653.
Organisms: Thermotoga maritima, Thermotoga maritima DSM 3109
Natural substrates and products: L-homocysteine + adenosine <=> S-adenosyl-L-homocysteine + H2O [Thermotoga maritima, Thermotoga maritima DSM 3109]; S-adenosyl-L-homocysteine + H2O <=> L-homocysteine + adenosine [Thermotoga maritima, Thermotoga maritima DSM 3109]
Inhibitors (-): L-cysteine [Thermotoga maritima]
Ki: 7.9 mM for L-cysteine (at pH 6.5 and 75°C) [Thermotoga maritima]
KM: 0.018 mM for S-adenosyl-L-homocysteine (at pH 6.5 and 75°C) [Thermotoga maritima]; 0.049 mM for adenosine (at pH 6.5 and 75°C) [Thermotoga maritima]; 0.135 mM for L-homocysteine (at pH 6.5 and 75°C) [Thermotoga maritima]
Subunits: homotetramer (4 * 44000, SDS-PAGE) [Thermotoga maritima]
Molecular weight: 44000 Da (4 * 44000, SDS-PAGE) [Thermotoga maritima]; 180000 Da (gel filtration) [Thermotoga maritima]
pH optimum: 6.5 [Thermotoga maritima]
Temperature optimum: 75 °C [Thermotoga maritima]
Temperature range: 55-85 °C (the enzyme shows more than 50% activity between 55 and 85°C) [Thermotoga maritima]
Thermal stability: 80-100 °C (the apparent melting temperature is 87.6°C. After 10 min incubation at 80, 85, 90, 95, and 100°C the enzyme shows residual activity of about 97%, 70%, 20%, 8%, and 1%, respectively) [Thermotoga maritima]
Stability: the enzyme is stable in the presence of urea 6 M when pre-incubated at room temperature for 48 h [Thermotoga maritima]
Storage: -20°C, 50 mM phosphate buffer pH 6.5, at least 3 months, no loss of activity [Thermotoga maritima]
Cloning: expressed in Escherichia coli BL21 gold cells [Thermotoga maritima]
Purification: partially purified by thermal precipitation [Thermotoga maritima]
Names used: S-adenosyl-L-homocysteine hydrolase [Thermotoga maritima]; S-adenosylhomocysteine hydrolase [Thermotoga maritima]; SAHase [Thermotoga maritima]

Corrales, R.M.; Leiba, J.; Cohen-Gonsaud, M.; Molle, V.; Kremer, L. Mycobacterium tuberculosis S-adenosyl-l-homocysteine hydrolase is negatively regulated by Ser/Thr phosphorylation (2013), Biochem. Biophys. Res. Commun., 430, 858-864.
Organisms: Mycobacterium tuberculosis, Mycobacterium tuberculosis H37Rv
Natural substrates and products: S-adenosyl-L-homocysteine + H2O -> L-homocysteine + adenosine [Mycobacterium tuberculosis, Mycobacterium tuberculosis H37Rv]
Cofactors: NAD+ [Mycobacterium tuberculosis]
KM: 0.0185 mM for S-adenosyl-L-homocysteine (at pH 7.0 and 37°C) [Mycobacterium tuberculosis]
Post-translational modification: phosphoprotein (phosphorylation at Thr2 and Thr221 negatively affects enzymatic activity) [Mycobacterium tuberculosis]
Subunits: x * 50000, SDS-PAGE [Mycobacterium tuberculosis]
Molecular weight: 50000 Da (x * 50000, SDS-PAGE) [Mycobacterium tuberculosis]
Cloning: expressed in Escherichia coli BL21(DE3)Star cells [Mycobacterium tuberculosis]
Purification: TALON metal affinity resin column chromatography [Mycobacterium tuberculosis]
Names used: AHCY [Mycobacterium tuberculosis]; S-adenosylhomocysteine hydrolase [Mycobacterium tuberculosis]; SAHH [Mycobacterium tuberculosis]

Converso, A.; Hartingh, T.; Fraley, M.E.; Garbaccio, R.M.; Hartman, G.D.; Huang, S.Y.; Majercak, J.M.; McCampbell, A.; Na, S.J.; Ray, W.J.; Savage, M.J.; Wolffe, C.; Yeh, S.; Yu, Y.; White, R.; Zhang, R. Adenosine analogue inhibitors of S-adenosylhomocysteine hydrolase (2014), Bioorg. Med. Chem. Lett., 24, 2737-2740.
Organisms: Homo sapiens
Natural substrates and products: S-adenosyl-L-homocysteine + H2O -> L-homocysteine + adenosine
Cofactors: NAD+
Inhibitors (-): (1R,2S,3R)-3-(6-amino-4,5-dihydro-9H-purin-9-yl)cyclopentane-1,2-diol; (1R,2S,3R,5R)-3-(6-amino-4,5-dihydro-9H-purin-9-yl)-5-(hydroxymethyl)cyclopentane-1,2-diol; (1R,2S,3S)-3-(4-amino-7-fluoro-1H-imidazo[4,5-c]pyridin-1-yl)-4-fluorocyclopentane-1,2-diol; (1R,2S,3S)-3-(8-aminoimidazo[1,2-a]pyrazin-3-yl)cyclopentane-1,2-diol; (1R,2S,3S,5S)-3-(4-amino-7-fluoro-1H-imidazo[4,5-c]pyridin-1-yl)-5-methylcyclopentane-1,2-diol; (1R,2S,4r)-4-(4-amino-6,7-difluoro-1H-imidazo[4,5-c]pyridin-1-yl)cyclopentane-1,2-diol; (1R,2S,4r)-4-(4-amino-6-fluoro-1H-imidazo[4,5-c]pyridin-1-yl)cyclopentane-1,2-diol; (1R,2S,4r)-4-(4-amino-7-chloro-1H-imidazo[4,5-c]pyridin-1-yl)cyclopentane-1,2-diol; (1R,2S,4r)-4-(4-amino-7-fluoro-1H-imidazo[4,5-c]pyridin-1-yl)cyclopentane-1,2-diol; (1R,2S,4r)-4-(4-amino-7-methyl-1H-imidazo[4,5-c]pyridin-1-yl)cyclopentane-1,2-diol; (1R,2S,4r)-4-(6-amino-2-fluoro-9H-purin-9-yl)cyclopentane-1,2-diol; (1S,2R,3S,4S)-4-(4-amino-7-fluoro-1H-imidazo[4,5-c]pyridin-1-yl)cyclopentane-1,2,3-triol; (1S,2R,5R)-5-(6-amino-4,5-dihydro-9H-purin-9-yl)-3-(chloromethyl)cyclopent-3-ene-1,2-diol; (1S,2R,5R)-5-(6-amino-4,5-dihydro-9H-purin-9-yl)cyclopent-3-ene-1,2-diol; (1S,2R,5S)-5-(4-amino-7-fluoro-1H-imidazo[4,5-c]pyridin-1-yl)-4-fluorocyclopent-3-ene-1,2-diol; (1S,2R,5S)-5-(4-amino-7-fluoro-1H-imidazo[4,5-c]pyridin-1-yl)cyclopent-3-ene-1,2-diol; (1S,2S,3S,5S)-3-(4-amino-7-fluoro-1H-imidazo[4,5-c]pyridin-1-yl)-5-fluorocyclopentane-1,2-diol; neplanocin A
IC50: 0.0000015 mM for neplanocin A (pH and temperature not specified in the publication); 0.000016 mM for (1R,2S,4r)-4-(4-amino-7-chloro-1H-imidazo[4,5-c]pyridin-1-yl)cyclopentane-1,2-diol (pH and temperature not specified in the publication); 0.000024 mM for (1S,2R,3S,4S)-4-(4-amino-7-fluoro-1H-imidazo[4,5-c]pyridin-1-yl)cyclopentane-1,2,3-triol (pH and temperature not specified in the publication); 0.000041 mM for (1R,2S,4r)-4-(4-amino-7-fluoro-1H-imidazo[4,5-c]pyridin-1-yl)cyclopentane-1,2-diol (pH and temperature not specified in the publication); 0.000055 mM for (1R,2S,3R)-3-(6-amino-4,5-dihydro-9H-purin-9-yl)cyclopentane-1,2-diol (pH and temperature not specified in the publication); 0.000195 mM for (1S,2R,5R)-5-(6-amino-4,5-dihydro-9H-purin-9-yl)-3-(chloromethyl)cyclopent-3-ene-1,2-diol (pH and temperature not specified in the publication); 0.000236 mM for (1R,2S,4r)-4-(4-amino-7-methyl-1H-imidazo[4,5-c]pyridin-1-yl)cyclopentane-1,2-diol (pH and temperature not specified in the publication); 0.00025 mM for (1R,2S,3S)-3-(8-aminoimidazo[1,2-a]pyrazin-3-yl)cyclopentane-1,2-diol (pH and temperature not specified in the publication); 0.000269 mM for (1S,2S,3S,5S)-3-(4-amino-7-fluoro-1H-imidazo[4,5-c]pyridin-1-yl)-5-fluorocyclopentane-1,2-diol (pH and temperature not specified in the publication); 0.000303 mM for (1R,2S,3R,5R)-3-(6-amino-4,5-dihydro-9H-purin-9-yl)-5-(hydroxymethyl)cyclopentane-1,2-diol (pH and temperature not specified in the publication); 0.000455 mM for (1R,2S,3S)-3-(4-amino-7-fluoro-1H-imidazo[4,5-c]pyridin-1-yl)-4-fluorocyclopentane-1,2-diol (pH and temperature not specified in the publication); 0.000976 mM for (1S,2R,5S)-5-(4-amino-7-fluoro-1H-imidazo[4,5-c]pyridin-1-yl)-4-fluorocyclopent-3-ene-1,2-diol (pH and temperature not specified in the publication); 0.001223 mM for (1R,2S,3S,5S)-3-(4-amino-7-fluoro-1H-imidazo[4,5-c]pyridin-1-yl)-5-methylcyclopentane-1,2-diol (pH and temperature not specified in the publication); 0.002124 mM for (1R,2S,4r)-4-(6-amino-2-fluoro-9H-purin-9-yl)cyclopentane-1,2-diol (pH and temperature not specified in the publication); 0.003644 mM for (1R,2S,4r)-4-(4-amino-6,7-difluoro-1H-imidazo[4,5-c]pyridin-1-yl)cyclopentane-1,2-diol (pH and temperature not specified in the publication); 0.004125 mM for (1S,2R,5R)-5-(6-amino-4,5-dihydro-9H-purin-9-yl)cyclopent-3-ene-1,2-diol (pH and temperature not specified in the publication); 0.004827 mM for (1R,2S,4r)-4-(4-amino-6-fluoro-1H-imidazo[4,5-c]pyridin-1-yl)cyclopentane-1,2-diol (pH and temperature not specified in the publication); 0.00969 mM for (1S,2R,5S)-5-(4-amino-7-fluoro-1H-imidazo[4,5-c]pyridin-1-yl)cyclopent-3-ene-1,2-diol (pH and temperature not specified in the publication)
Names used: AHCY; S-adenosylhomocysteine hydrolase